cypermethrin
Caenorhabditis elegans, Comparative Toxicogenomics Database, MeSH C017160

Cypermethrin results in increased expression of mRNA:
- cyp-34A9 (PMID 23081760)
